IMP biosynthesis via de novo pathway in Syntrophotalea carbinolica (strain DSM 2380 / NBRC 103641 / GraBd1) (Pelobacter carbinolicus)

Class: Purine metabolism

Sub-pathway: 5-amino-1-(5-phospho-D-ribosyl)imidazole-4-carboxamide from 5-amino-1-(5-phospho-D-ribosyl)imidazole-4-carboxylate
Step 1 of 2: Phosphoribosylaminoimidazole-succinocarboxamide synthase, gene purC (Pcar_1051), UniProt Q3A5Q6, EC 6.3.2.6
  5-amino-1-(5-phospho-D-ribosyl)imidazole-4-carboxylate + L-aspartate + ATP = (2S)-2-[5-amino-1-(5-phospho-beta-D-ribosyl)imidazole-4-carboxamido]succinate + ADP + phosphate + 2 H(+) [RHEA:22628]
  Evidence for the pathway: by sequence model

Sub-pathway: 5-formamido-1-(5-phospho-D-ribosyl)imidazole-4-carboxamide from 5-amino-1-(5-phospho-D-ribosyl)imidazole-4-carboxamide (10-formyl THF route)
Step 1 of 1: Bifunctional purine biosynthesis protein PurH, gene purH (Pcar_2232), UniProt Q3A2D6, EC 2.1.2.3, 3.5.4.10
  (6R)-10-formyltetrahydrofolate + 5-amino-1-(5-phospho-beta-D-ribosyl)imidazole-4-carboxamide = 5-formamido-1-(5-phospho-D-ribosyl)imidazole-4-carboxamide + (6S)-5,6,7,8-tetrahydrofolate [RHEA:22192]
  IMP + H2O = 5-formamido-1-(5-phospho-D-ribosyl)imidazole-4-carboxamide [RHEA:18445]
  Evidence for the pathway: by sequence model

Sub-pathway: IMP from 5-formamido-1-(5-phospho-D-ribosyl)imidazole-4-carboxamide
Step 1 of 1: Bifunctional purine biosynthesis protein PurH, gene purH (Pcar_2232), UniProt Q3A2D6, EC 2.1.2.3, 3.5.4.10
  (6R)-10-formyltetrahydrofolate + 5-amino-1-(5-phospho-beta-D-ribosyl)imidazole-4-carboxamide = 5-formamido-1-(5-phospho-D-ribosyl)imidazole-4-carboxamide + (6S)-5,6,7,8-tetrahydrofolate [RHEA:22192]
  IMP + H2O = 5-formamido-1-(5-phospho-D-ribosyl)imidazole-4-carboxamide [RHEA:18445]
  Evidence for the pathway: by sequence model

Sub-pathway: N(2)-formyl-N(1)-(5-phospho-D-ribosyl)glycinamide from N(1)-(5-phospho-D-ribosyl)glycinamide (formate route)
Step 1 of 1: Formate-dependent phosphoribosylglycinamide formyltransferase, gene purT (Pcar_1053), UniProt Q3A5Q4, EC 6.3.1.21
  N(1)-(5-phospho-beta-D-ribosyl)glycinamide + formate + ATP => N(2)-formyl-N(1)-(5-phospho-beta-D-ribosyl)glycinamide + ADP + phosphate + H(+) [RHEA:24829]
  Evidence for the pathway: by sequence model

Sub-pathway: 5-amino-1-(5-phospho-D-ribosyl)imidazole from N(2)-formyl-N(1)-(5-phospho-D-ribosyl)glycinamide
Step 2 of 2: Phosphoribosylformylglycinamidine cyclo-ligase, gene purM (Pcar_1293), UniProt Q3A515, EC 6.3.3.1
  2-formamido-N(1)-(5-O-phospho-beta-D-ribosyl)acetamidine + ATP = 5-amino-1-(5-phospho-beta-D-ribosyl)imidazole + ADP + phosphate + H(+) [RHEA:23032]
  Location: Cytoplasm
  Evidence for the pathway: by sequence model
